Pathway figure: Wnt/Beta-catenin signaling pathway in high glucose condition
Paper: The Effects of Chinese Medicine on Activation of Wnt/β-Catenin Signal Pathway under High Glucose Condition. Wei Liu, et al. Evid Based Complement Alternat Med. 2015;2015:295135. PMC4606185, F1
Possible Homo sapiens genes, matched automatically to the figure's text: LRP6, LRP5, APC, CTNNB1

Caption: Wnt/β-catenin signaling pathway in high glucose condition.
